EC 3.2.1.4: cellulase (BRENDA) (part 1 of 49)
Reaction: endohydrolysis of (1->4)-beta-D-glucosidic linkages in cellulose, lichenin and cereal beta-D-glucans
Class: Hydrolases > Glycosylases > Glycosidases, i.e. enzymes that hydrolyse O- and S-glycosyl compounds
Synonyms: (1->4)-beta-D-glucan 4-glucanohydrolase, 1,4-beta-D-endoglucanase, 1,4-beta-D-glucan-4-glucanohydrolase, 9.5 cellulase, Abscission cellulase, AEG, Ag-EGase III, alkali cellulase, Alkaline cellulase, AtCel5, avicelase, BCE1, beta-1,4-endoglucan hydrolase, beta-1,4-endoglucanase, beta-1,4-glucanase, Bgl7A, Bx-ENG-1, Bx-ENG-2, Bx-ENG-3, C4endoII, carbomethyl cellulase, Carboxymethyl cellulase, Carboxymethyl-cellulase, carboxymethylcellulase, Caylase, cbh6A, CBHI, CBHII, CcCel6C, CEL1, Cel1 EGase, Cel12A, Cel1753, Cel44A, Cel45A, Cel48A, Cel5, Cel5A, Cel6A, Cel6A (E2), Cel6B, Cel6C, CEL7, Cel7A, Cel7B, Cel8A, Cel8Y, Cel9A, CEL9A-50, CEL9A-65, Cel9A-68, CEL9A-82, Cel9A-90, Cel9B, CEL9C1, Cel9M, CelA, CelB, CelC2 cellulase, CelDR, CelE, CelF, CelG, CelG endoglucanase, CelI15, cell-bound bacterial cellulase, CelL15, CelL73, cellobiohydrolase, cellobiohydrolase I, celluase A, Celluclast, celludextrinase, Cellulase, cellulase 12A, cellulase A, cellulase A 3, cellulase Cel48F, cellulase Cel9A, cellulase Cel9M, cellulase CelC2, cellulase CelE, Cellulase E1, Cellulase E2, Cellulase E4, Cellulase E5, cellulase EGX, cellulase II, cellulase III, cellulase K, Cellulase SS, cellulase T, Cellulase V1, cellulase Xf818, cellulases I, cellulases III, cellulosin AP, Cellulysin, celS, celVA, CenA, CfEG3a, CjCel9A, Clocel_2741, CMCase, CMCase-I, CMCax, CMcellulase, Csac_1076, Csac_1078, CSCMCase, ctCel9D-Cel44A, CX-cellulase, CyPB, DK-85, E1 endoglucanase, Econase, EfPh, EG I, EG III, EG1, EG2, EG25, EG28, EG3, EG35, EG44, EG47, EG51, Eg5a, EG60, EGA, EGase, EGase II, EGB, EGC, EGCCA, EGCCC, EGCCD, EGCCF, EGCCG, EGD, EGE, EGF, egGH45, EGH, EGI, EGIV, EGL 1, Egl-257, Egl1, Egl499, Egl5a, EglA, EglS, EGM, EGPf, EGPh, EGSS, EgV, EGX, EGY, EGZ, endo-1,4-beta-D-glucanase, endo-1,4-beta-glucanase, endo-1,4-beta-glucanase 1, endo-1,4-beta-glucanase 2, Endo-1,4-beta-glucanase E1, Endo-1,4-beta-glucanase V1, endo-beta-1,3-1,4-glucanase, endo-beta-1,4-glucanase, endo-beta-1,4-glucanase 1, endo-beta-1,4-glucanase 2, endo-beta-1,4-glucanase CMCax, endo-beta-1,4-glucanase EG27, endo-beta-1,4-glucanase EG45, endo-beta-D-1,4-glucanohydrolase, endo-glucanase, ENDO1, ENDO2, endocellulase, Endocellulase E1, endocellulases I, endocellulases II, endocellulases III, endocellulases IV, endogenous beta-1,4-endoglucanase, endogenous cellulase, Endoglucanase, endoglucanase 1, endoglucanase 35, endoglucanase 47, endoglucanase CBP105, endoglucanase Cel 12A, endoglucanase Cel 5A, endoglucanase Cel 7B, endoglucanase Cel5A, endoglucanase Cel6A, endoglucanase D, endoglucanase EG-I, endoglucanase EG25, endoglucanase EG28, endoglucanase EG44, endoglucanase EG47, endoglucanase EG51, endoglucanase EG60, endoglucanase H, endoglucanase II, endoglucanase IV, endoglucanase L, endoglucanase M, endoglucanase V, endoglucanase Y, endolytic cellulase, EngA, EngH, EngL, EngM, EngY, EngZ, family 7 cellobiohydrolase, FI-CMCASE, FnCel5A, gh45-1, GH9 termite cellulase, Lp-egl-1, Maxazyme, Meicelase, More, Onozuka R10, pancellase SS, PaPopCel1, PF0854, PH1171, PttCel9A, RCE1, RCE2, Roth 3056, Rucel5B, Sl-cel7, Sl-cel9C1, SnEG54, SSO1354, SSO1354 enzyme, SSO1354 protein, SSO1949, SSO2534, STCE1, Sumizyme, TC Serva, TeEG-I, TfCel9A, ThEG, Thermoactive cellulase, thermostable carboxymethyl cellulase, TM_1525, TM_1751, umcel5G, umcel9y-1
MetaCyc pathways: cellulose degradation I (cellulosome); cellulose degradation II (fungi); chitin degradation II (Vibrio)
BRENDA pathways: cellulose degradation
KEGG pathways: Starch and sucrose metabolism

Protein:
- Caldicellulosiruptor saccharolyticus, Trichoderma koningii, Thermoascus aurantiacus, Humicola insolens, Trichocladium griseum, Trichoderma viride, Acetivibrio thermocellus, Neurospora crassa, Acetivibrio cellulolyticus, Thermomonospora curvata, Ruminiclostridium cellobioparum, Ruminiclostridium josui, Phaseolus vulgaris, Pisum sativum, Trichoderma reesei, Sporotrichum pulverulentum, Thermobifida fusca, Aspergillus brevipes, Aspergillus carneus, Aspergillus flavus, Aspergillus nidulans, Aspergillus niger, Aspergillus oryzae, Aspergillus parasiticus, Aspergillus spectabilis, Aspergillus terreus, Athelia rolfsii, Talaromyces funiculosus, Thermothelomyces heterothallicus, Ruminococcus albus, Bacillus subtilis, Bacillus sp. (in: Bacteria), Aspergillus candidus, Phytophthora infestans, Dolabella auricularia, Thermomyces lanuginosus, Albifimbria verrucaria, Cellvibrio fulvus, Clonostachys rosea, Coniophora cerebella, Fusarium solani, Memnoniella echinata, Pseudomonas fluorescens, Stachybotrys atra, Lenzites trabea, Fusarium verticillioides, Penicillium chrysogenum, Cellulomonas fimi, Ruminiclostridium cellulolyticum, Prevotella ruminicola, Thermoclostridium stercorarium, Neocallimastix frontalis, Populus x canadensis, Coleus scutellarioides, Cellulomonas sp., Catharanthus roseus, Reticulitermes speratus, Pseudoalteromonas haloplanktis, Aquifex aeolicus, Rhizopus arrhizus, Thermochaetoides thermophila, Thermochaetoides thermophila CT2, Volvariella volvacea, Psacothea hilaris, Orpinomyces joyonii, Bacillus sp. (in: Bacteria) CH43, Bacillus sp. (in: Bacteria) HR68, Lysinibacillus sphaericus, Lysinibacillus sphaericus JS1, Ampullaria crossean, Trichoderma sp., Trichoderma sp. C-4, Bacillus pumilus, Dickeya chrysanthemi, Chrysosporium lucknowense, Beltraniella portoricensis, Bacillus sp. (in: Bacteria) HSH-810, Pseudoalteromonas sp., Komagataeibacter xylinus, Lyrodus pedicellatus, Trichoderma longibrachiatum, Fusarium solani-melongenae, Trichoderma citrinoviride, Penicillium sp., Cytophaga hutchinsonii, Penicillium decumbens, Penicillium decumbens JUA10, Acidothermus cellulolyticus, Acidothermus cellulolyticus E1, Bacillus amyloliquefaciens, Bacillus amyloliquefaciens DL-3, Reticulitermes flavipes, Aspergillus aculeatus, unidentified microorganism, Gymnascella citrina, Clostridium cellulovorans, Fomitopsis palustris, Orpinomyces sp. PC-2, Populus tremula x Populus tremuloides, Pseudomonas putida, Teleogryllus emma, Cherax destructor, Cherax destructor Clark 1936, Gecarcoidea natalis, Gecarcoidea natalis Pocock 1888, Trichoderma harzianum, Trichoderma strictipile, Trichoderma virens, Bacillus licheniformis, Coprinopsis cinerea, Brevibacillus sp., Brevibacillus sp. JXL, Talaromyces pinophilus, Talaromyces pinophilus CF-2612, Bacillus subtilis AS3, Pyrococcus horikoshii, Haloarcula sp., Haloarcula sp. G10, Haloarcula sp. LLSG7, Haloarcula sp. 2TK2, Bacillus mycoides, Bacillus mycoides S122C, Rhizopus arrhizus CCT 7560, Trichoderma reesei QM 9414, Artemia salina, Trichoderma reesei NS 50013, Trichoderma reesei RUT C-30, Euphausia pacifica, Cryptococcus sp. (in: Fungi), Bacillus subtilis LFS3, Batocera horsfieldi, Bacillus pumilus S124A, Talaromyces funiculosus ATCC 11797, Paenibacillus barcinonensis, Paenibacillus barcinonensis MG7, Bacillus sp. (in: Bacteria) H1666, Acinetobacter sp. KKU44, Aspergillus niger NS-2, Aspergillus fumigatus, Aspergillus fumigatus NS, Trichoderma reesei NRRL-6156, Acrophialophora nainiana, Fusarium oxysporum, Gracilibacillus sp., Gracilibacillus sp. SK1, Trichoderma reesei ATCC 26921, Streptomyces sp., Streptomyces sp. DSK59, Bacillus vallismortis, Bacillus vallismortis RG-07, Thermotoga maritima, Aspergillus fumigatus JCF, Bacillus subtilis KG10, Ganoderma lucidum, Thermothelomyces thermophilus, Thermothelomyces thermophilus ATCC 42464, Trichoderma koningii SG0026, Bacillus subtilis JS2004, uncultured bacterium, uncultured bacterium consortium XM70, Thermothelomyces heterothallicus CBS 202.75, Thermothelomyces heterothallicus CBS 663.74, Thermothelomyces thermophilus ATCC 424674, Rasamsonia emersonii, Phanerodontia chrysosporium, Postia placenta, Aspergillus versicolor, Aspergillus wentii, Humicola insolens YH-8, Thermoascus aurantiacus a-131f, Thermothielavioides terrestris, Mycothermus thermophilus, Thermoascus aurantiacus RBB1, Humicola sp., Trichoderma reesei VTT-D-79125, [Humicola] grisea var. thermoidea, [Humicola] grisea var. thermoidea IFO 9854, Thermothielavioides terrestris C464, Thermoascus aurantiacus RBB-1, Aspergillus fumigatus M.7.1, Thermothelomyces thermophilus M.7.7, Mycothermus thermophilus MTCC 4520, Thermomyces lanuginosus STm, Thermomyces dupontii, Thermomyces dupontii Ax4, Thermothelomyces thermophilus JCP 1-4, Thermothelomyces thermophilus I-1D3b, Acetivibrio thermocellus ATCC 27405, Acetivibrio thermocellus 132, Pyrococcus horikoshii OT-3, Thermothelomyces thermophilus BJA, Sclerotinia sclerotiorum, Paenibacillus sp. Y2, Castellaniella defragrans, Halosimplex carlsbadense, Paenibacillus sp. X4, Stachybotrys chartarum, Talaromyces verruculosus, Thermotoga petrophila, Thermotoga petrophila DSM 13995, Rhodococcus sp., Amphobotrys ricini, Amphobotrys ricini URM 5627, Gloeophyllum trabeum, Pseudoalteromonas sp. DY3, Thermobia domestica, Bacillus subtilis 1AJ3 [Patchett 1989, Wood 1988a, Shepherd 1988, Hayashida 1988, Beldman 1985, Mori 1992, Yazdi 1990, Robson 1989, Shima 1989, Fujino 1989, Tucker 1988, MacLachlan 1988, Fujino 1991, Sprey 1992, Coughlan 1988a, Eriksson 1988, Wilson 1988, Sharma 1991, Beguin 1988, Durbin 1988, Lachke 1988, Okada 1988, Canevascini 1988, Wood 1988b, Kubicek-Pranz 1991]
- further papers [Wood 1988c, Yoshigi 1988, Feldman 1988, Sahasrabudhe 1987, Au 1987, Park 1986, Joliff 1986, Okada 1985, Ortega 1985, Nojiri 1990, Bodenmann 1984, Anzai 1984, Montenecourt 1983, Olutiola 1982, MacKenzie 1982, Goksoyr 1980, Herr 1978, Wood 1978, Hurst 1977, Okada 1976, Matsumoto 1974, Lew 1974, Busto 1998, Pettersson 1968, Eriksson 1968]
- further papers [Tomme 1994, Ducros 1995, Maglione 1992, Riedel 1998, Wood 1995, Ohmiya 1995, Wang 1994, Fueloep 1996, Sanwal 1999, Watanabe 1997, Nakamura 1991, Romaniec 1992, Reverbel-Leroy 1998, Violot 2003, Kim 2000, Parsiegla 2002, Yasutake 2003, Murashima 2002, Li 2003a, Ding 2001, Sugimura 2003, Ye 2001, Belaich 2002, Mawadza 2000, Singh 2004]
- further papers [Shirai 2001, Andre 2003, Li 2005, Najmudin 2005, Sul 2004, Lima 2005, Garsoux 2004, Larsson 2005, Bukhtojarov 2004a, Bukhtojarov 2004b, Baba 2005, Gruno 2004, Kim 2005, Zeng 2006, Ito 2004, Xu 2004, Saad 2004, Sandgren 2005, Berlin 2006, Louime 2007, Xu 2007, Liu 2006a, Sun 2007, Lee 2008, Tokuda 2007]

References:
[Patchett 1989] Patchett, M.L.; Neal, T.L.; Schofield, L.R.; Strange, R.C.; Daniel, R.M.; Morgan, H.W. Heat treatment purification of thermostable cellulase and hemicellulase enzymes expressed in E. coli (1989), Enzyme Microb. Technol., 11, 113-115.
[Wood 1988a] Wood, T.M. Cellulase of Trichoderma koningii (1988), Methods Enzymol., 160, 221-233.
[Shepherd 1988] Shepherd, M.G.; Cole, A.L.; Tong, C.C. Cellulases from Thermoascus aurantiacus (1988), Methods Enzymol., 160, 300-307.
[Hayashida 1988] Hayashida, S.; Ohta, K.; Mo, K. Cellulases of Humicola insolens and Humicola grisea (1988), Methods Enzymol., 160, 323-332.
[Beldman 1985] Beldman, G.; Searle-Van Leeuwen, M.F.; Rombouts, F.M.; Voragen, F.G.J. The cellulase of Trichoderma viride. Purification, characterization and comparison of all detectable endoglucanases, exoglucanases and beta-glucosidases (1985), Eur. J. Biochem., 146, 301-308.
[Mori 1992] Mori, Y. Purification and characterization of an endoglucanase from the cellulosomes (multicomponent cellulase complexes) of Clostridium thermocellum (1992), Biosci. Biotechnol. Biochem., 56, 1198-1203.
[Yazdi 1990] Yazdi, M.T.; Radford, A.; Keen, J.N.; Woodward, J.R. Cellulase production by Neurospora crassa: purification and characterization of cellulolytic enzymes (1990), Enzyme Microb. Technol., 12, 120-123.
[Robson 1989] Robson, L.M.; Chambliss, G.H. Cellulases of bacterial origin (1989), Enzyme Microb. Technol., 11, 626-644.
[Shima 1989] Shima, S.; Kato, J.; Igarashi, Y.; Kodama, T. Cloning and expression of a Clostridium cellobioparum cellulase gene and its excretion from Escherichia coli JM 109 (1989), J. Ferment. Bioeng., 68, 75-78.
[Fujino 1989] Fujino, T.; Sukhumavasi, J.; Sasaki, T.; Ohmiya, K.; Shimizu, S. Purification and properties of an endo-1,4-beta-glucanase from Clostridium josui (1989), J. Bacteriol., 171, 4076-4079.
[Tucker 1988] Tucker, M.L.; Sexton, R.; del Campillo, E.; Lewis, L.N. Bean abscission cellulase. Characterization of a cDNA clone and regulation of gene expression by ethylene and auxin (1988), Plant Physiol., 88, 1257-1262.
[MacLachlan 1988] MacLachlan, G. beta-Glucanases from Pisum sativum (1988), Methods Enzymol., 160, 382-391.
[Fujino 1991] Fujino, T.; Ohmiya, K. Cloning of the celB gene encoding endo-1,4-beta-glucanase-2 from Clostridium josui in Escherichia coli and the properties of the translated product (1991), J. Ferment. Bioeng., 72, 422-425.
[Sprey 1992] Sprey, B.; Uelker, A. Isolation and properties of a low molecular mass endoglucanase from Trichoderma reesei (1992), FEMS Microbiol. Lett., 92, 253-258.
[Coughlan 1988a] Coughlan, M.P. Staining techniques for the detection of the individual components of cellulolytic enzyme systems (1988), Methods Enzymol., 160, 135-144.
[Eriksson 1988] Eriksson, K.E.; Pettersson, B. endo-1,4-beta-Glucanases of Sporotrichum pulverulentum (1988), Methods Enzymol., 160, 368-376.
[Wilson 1988] Wilson, D.B. Cellulases of Thermomonospora fusca (1988), Methods Enzymol., 160, 314-323.
[Sharma 1991] Sharma, S.; Sandhu, D.K.; Bagga, P.S. Physical characterization of isoenzymes of endo-beta-1,4-glucanase and beta-1,4-glucosidase from Aspergillus species (1991), FEMS Microbiol. Lett., 79, 99-104.
[Beguin 1988] Beguin, P.; Joliff, G.; Juy, M.; Amit, A.G.; Millet, J.; Poljak, R.J.; Aubert, J.P. Crystalline endoglucanase D from Clostridium thermocellum overproduced in Escherichia coli (1988), Methods Enzymol., 160, 355-362.
[Durbin 1988] Durbin, M.L.; Lewis, L.N. Cellulases in Phaseolus vulgaris (1988), Methods Enzymol., 160, 342-351.
[Lachke 1988] Lachke, A.H.; Deshpande, M.V. Sclerotium rolfsii: status in cellulase research (1988), FEMS Microbiol. Rev., 54, 177-194.
[Okada 1988] Okada, G. Cellulase of Aspergillus niger (1988), Methods Enzymol., 160, 259-264.
[Canevascini 1988] Canevascini, G. Cellulase assay based on cellobiose dehydrogenase (1988), Methods Enzymol., 160, 112-116.
[Wood 1988b] Wood, T.M.; Bhat, K.M. Methods for measuring cellulase activities (1988), Methods Enzymol., 160, 87-112.
[Kubicek-Pranz 1991] Kubicek-Pranz, E.M.; Gsur, A.; Hayn, M.; Kubicek, C.P. Characterization of commercial Trichoderma reesei cellulase preparation by denaturing electrophoresis (SDS-PAGE) and immunostaining using monoclonal antibodies (1991), Biotechnol. Appl. Biochem., 14, 317-323.
[Wood 1988c] Wood, T.M. Cellulase of Ruminococcus albus (1988), Methods Enzymol., 160, 216-221.
[Yoshigi 1988] Yoshigi, N.; Taniguchi, H.; Sasaki, T. Purification and properties of a new endo-cellulase from Robillarda sp. Y-20 (1988), Agric. Biol. Chem., 52, 1389-1396.
[Feldman 1988] Feldman, K.A.; Lovett, J.S.; Tsao, G.T. Isolation of the cellulase enzymes from the thermophilic fungus Thermoascus aurantiacus and regulation of enzyme production (1988), Enzyme Microb. Technol., 10, 262-272.
[Sahasrabudhe 1987] Sahasrabudhe, N.A.; Lachke, A.H.; Ranjekar, P.K. Characterization of the purified multifunctional cellulase component of Penicillium funiculosum (1987), Biotechnol. Lett., 9, 881-886.
[Au 1987] Au, K.S.; Chan, K.Y. Purification and properties of the endo-1,4-beta-glucanase from Bacillus subtilis (1987), J. Gen. Microbiol., 133, 2155-2162.
[Park 1986] Park, S.H.; Pack, M.Y. Cloning and expression of a Bacillus cellulase gene in Escherichia coli (1986), Enzyme Microb. Technol., 8, 725-728.
[Joliff 1986] Joliff, G.; Beguin, P.; Juy, M.; Millet, J.; Ryter, A.; Poljak, R.; Aubert, J.P. Isolation, crystallization and properties of a new cellulase of Clostridium thermocellum overproduced in Escherichia coli (1986), Bio/Technology, 4, 896-900.
[Okada 1985] Okada, G. Purification and properties of a cellulase from Aspergillus niger (1985), Agric. Biol. Chem., 49, 1257-1265.
[Ortega 1985] Ortega, J. Some characteristics of the cellulase of Aspergillus candidus (1985), Biotechnol. Lett., 7, 109-112.
[Nojiri 1990] Nojiri, M.; Kondo, T. Application of regiosselectivity substituted methylcellulose to characterize the reaction mechanism of cellulase (1990), Macromolecules, 29, 2392-2395.
[Bodenmann 1984] Bodenmann, J.; Heiniger, U.; Hohl, H.R. Extracellular enzymes of Phytophthora infestans: endo-cellulase, beta-glucosidases, and 1,3-beta-glucanases (1984), Can. J. Microbiol., 31, 75-82.
[Anzai 1984] Anzai, H.; Nisizawa, K.; Matsuda, K. Purification and characterization of a cellulase from Dolabella auricularia (1984), J. Biochem., 96, 1381-1390.
[Montenecourt 1983] Montenecourt, B.S. Trichoderma reesei cellulases (1983), Trends Biotechnol., 1, 156-161.
[Olutiola 1982] Olutiola, P.O. Characterization of cellulase from Humicola lanuginosa (1982), Experientia, 38, 1332-1333.
[MacKenzie 1982] MacKenzie, C.R.; Bilous, D. Location and kinetic properties of the cellulase system of Acetivibrio cellulolyticus (1982), Can. J. Microbiol., 28, 1158-1164.
[Goksoyr 1980] Goksoyr, J.; Eriksen, J. Cellulases (1980), Econ. Microbiol., 5, 283-330.
[Herr 1978] Herr, D.; Baumer, F.; Dellweg, H. Purification and properties of an extracellular endo-1,4-beta-glucanase from Lenzites trabea (1978), Arch. Microbiol., 117, 287-292.
[Wood 1978] Wood, T.M.; McCrae, S.I. The cellulase of Trichoderma koningii. Purification and properties of some endoglucanase components with special reference to their action on cellulose when acting alone and in synergism with the cellobiohydrolase (1978), Biochem. J., 171, 61-72.
[Hurst 1977] Hurst, P.L.; Nielsen, J.; Sullivan, P.A.; Shepherd, M.G. Purification and properties of a cellulase from Aspergillus niger (1977), Biochem. J., 165, 33-41.
[Okada 1976] Okada, G. Enzymatic studies on a cellulase system of Trichoderma viride. IV. Purification and properties of a less-random type cellulase (1976), J. Biochem., 80, 913-922.
[Matsumoto 1974] Matsumoto, K.; Endo, Y.; Tamiya, N.; Kano, M.; Miyauchi, K.; Abe, J. Studies on cellulase produced by the phytopathogens. Purification and enzymatic properties of cellulase of Fusarium moniliforme (1974), J. Biochem., 76, 563-572.
[Lew 1974] Lew, F.T.; Lewis, L.N. Purification and properties of cellulase from Phaseolus vulgaris (1974), Phytochemistry, 13, 1359-1366.
[Busto 1998] Busto, M.D.; Ortega, N.; Perez-Mateos, M. Characterization of microbial endo-beta-glucanase immobilized in alginate beads (1998), Acta Biotechnol., 18, 189-200.
[Pettersson 1968] Pettersson, G.; Eaker, D.L. Studies on cellulolytic enzymes. IV. Chemical and physiochemical characterization of a cellulase for Penicillium notatum (1968), Arch. Biochem. Biophys., 124, 154-159.
[Eriksson 1968] Eriksson, K.E.; Pettersson, G. Studies on cellulolytic enzymes. V. Some structural properties of the cellulase from Penicillium notatum (1968), Arch. Biochem. Biophys., 124, 160-166.
[Tomme 1994] Tomme, P.; Gilkes, N.R.; Miller Jr., R.C.; Warren, A.J.; Kilburn, D.G. An internal cellulose-binding domain mediates adsorption of an engineered bifunctional xylanase/cellulase (1994), Protein Eng., 7, 117-123.
[Ducros 1995] Ducros, V.; Czjzek, M.; Belaich, A.; Gaudin, C.; Fierobe, H.P.; Belaich, J.P.; Davies, G.J. Crystal structure of the catalytic domain of a bacterial cellulase belonging to family 5 (1995), Structure, 15, 939-949.
[Maglione 1992] Maglione, G.; Matsushita, O.; Russell, J.B.; Wilson, D.B. Properties of a genetically reconstructed Prevotella ruminicola endoglucanase (1992), Appl. Environ. Microbiol., 58, 3593-3597.
[Riedel 1998] Riedel, K.; Bronnenmeier, K. Intramolecular synergism in an engineered exo-endo-1,4-beta-glucanase fusion protein (1998), Mol. Microbiol., 28, 767-775.
[Wood 1995] Wood, T.M.; Wilson, C.A.; McCrae, S.I. The cellulase system of the anaerobic rumen fungus Neocallimastix frontalis: studies on the properties of fractions rich in endo-(1->4)-beta-D-glucanase activity (1995), Appl. Microbiol. Biotechnol., 44, 177-184.
[Ohmiya 1995] Ohmiya, Y.; Takeda, T.; Nakamura, S.; Sakai, F.; Hayashi, T. Purification and properties of a wall-bound endo-1,4-beta-glucanase from suspension-cultured poplar cells (1995), Plant Cell Physiol., 36, 607-614.
[Wang 1994] Wang, Y.; Craker, L.E.; Mao, Z. Purification and characterization of cellulase from leaf abscission zones of coleus (1994), Plant Physiol. Biochem., 32, 467-472.
[Fueloep 1996] Fueloep, L.; Tran, S.L.P.; Pragai, Z.; Felfoeldi, F.; Ponyi, T. Cloning and expression of a beta-1,4-endoglucanase gene from Cellulomonas sp. CelB7 in Escherichia coli. Purification and characterization of the recombinant enzyme (1996), FEMS Microbiol. Lett., 145, 355-360.
[Sanwal 1999] Sanwal, S.G.G. Purification and characterization of a cellulase from Catharanthus roseus stems (1999), Phytochemistry, 52, 7-13.
[Watanabe 1997] Watanabe, H.; Nakamura, M.; Tokuda, G.; Yamaoka, I.; Scrivener, A.M.; Noda, H. Site of secretion and properties of endogenous endo-beta-1,4-glucanase components from Reticulitermes speratus (Kolbe), a Japanese subterranean termite (1997), Insect Biochem. Mol. Biol., 27, 305-313.
[Nakamura 1991] Nakamura, A.; Fukumori, F.; Horinouchi, S.; Masaki, H.; Kudo,T.; Uozumi, T.; Horikoshi, K.; Beppu, T. Construction and characterization of the chimeric enzymes between the Bacillus subtilis cellulase and an alkalophilic Bacillus cellulase (1991), J. Biol. Chem., 266, 1579-1583.
[Romaniec 1992] Romaniec, M.P.M.; Fauth, U.; Kobayashi, T.; Huskisson, N.S.; Barker, P.J.; Demain, A.L. Purification and characterization of a new endoglucanase from Clostridium thermocellum (1992), Biochem. J., 283, 69-73.
[Reverbel-Leroy 1998] Reverbel-Leroy, C.; Parsiegla, G.; Moreau, V.; Juy, M.; Tardif, C.; Driguez, H.; Belaich, J.P.; Haser, R. Crystallization of the catalytic domain of Clostridium cellulolyticum CelF cellulase in the presence of a newly synthesized cellulase inhibitor (1998), Acta Crystallogr. Sect. D, 54, 114-118.
[Violot 2003] Violot, S.; Haser, R.; Sonan, G.; Georlette, D.; Feller, G.; Aghajari, N. Expression, purification, crystallization and preliminary X-ray crystallographic studies of a psychrophilic cellulase from Pseudoalteromonas haloplanktis (2003), Acta Crystallogr. Sect. D, 59, 1256-1258.
[Kim 2000] Kim, J.O.; Park, S.R.; Lim, W.J.; Ryu, S.K.; Kim, M.K.; An, C.L.; Cho, S.J.; Park, Y.W.; Kim, J.H.; Yun, H.D. Cloning and characterization of thermostable endoglucanase (Cel8Y) from the hyperthermophilic Aquifex aeolicus VF5 (2000), Biochem. Biophys. Res. Commun., 279, 420-426.
[Parsiegla 2002] Parsiegla, G.; Belaich, A.; Belaich, J.P.; Haser, R. Crystal structure of the cellulase Cel9M enlightens structure/function relationships of the variable catalytic modules in glycoside hydrolases (2002), Biochemistry, 41, 11134-11142.
[Yasutake 2003] Yasutake, N.; Totani, K.; Harada, Y.; Haraguchi, S.; Murata, T.; Usui, T. Synthesis of glyceroyl beta-N-acetyllactosaminide and its derivatives through a condensation reaction by cellulase (2003), Biosci. Biotechnol. Biochem., 67, 1530-1536.
[Murashima 2002] Murashima, K.; Nishimura, T.; Nakamura, Y.; Koga, J.; Moriya, T.; Sumida, N.; Yaguchi, T.; Kono, T. Purification and characterization of new endo-1,4-beta-D-glucanases from Rhizopus oryzae (2002), Enzyme Microb. Technol., 30, 319-326.
[Li 2003a] Li, D.C.; Lu, M.; Li, Y.L.; Lu, J. Purification and characterization of an endocellulase from the thermophilic fungus Chaetomium thermophilum CT2 (2003), Enzyme Microb. Technol., 33, 932-937.
[Ding 2001] Ding, S.J.; Ge, W.; Buswell, J.A. Endoglucanase I from the edible straw mushroom,Volvariella volvacea: purification, characterization, cloning and expression (2001), Eur. J. Biochem., 268, 5687-5695.
[Sugimura 2003] Sugimura, M.; Watanabe, H.; Lo, N.; Saito, H. Purification, characterization, cDNA cloning and nucleotide sequencing of a cellulase from the yellow-spotted longicorn beetle, Psacothea hilaris (2003), Eur. J. Biochem., 270, 3455-3460.
[Ye 2001] Ye, X.Y.; Ng, T.B.; Cheng, K.J. Purification and characterization of a cellulase from the ruminal fungus Orpinomyces joyonii cloned in Escherichia coli (2001), Int. J. Biochem. Cell Biol., 33, 87-94.
[Belaich 2002] Belaich, A.; Parsiegla, G.; Gal, L.; Villard, C.; Haser, R.; Belaich, J.P. Cel9M, a new family 9 cellulase of the Clostridium cellulolyticum cellulosome (2002), J. Bacteriol., 184, 1378-1384.
[Mawadza 2000] Mawadza, C.; Hatti-Kaul, R.; Zvauya, R.; Mattiasson, B. Purification and characterization of cellulases produced by two Bacillus strains (2000), J. Biotechnol., 83, 177-187.
[Singh 2004] Singh, J.; Batra, N.; Sobti, R.C. Purification and characterisation of alkaline cellulase produced by a novel isolate, Bacillus sphaericus JS1 (2004), J. Ind. Microbiol. Biotechnol., 31, 51-56.
[Shirai 2001] Shirai, T.; Ishida, H.; Noda, J.; Yamane, T.; Ozaki, K.; Hakamada, Y.; Ito, S. Crystal structure of alkaline cellulase K: insight into the alkaline adaptation of an industrial enzyme (2001), J. Mol. Biol., 310, 1079-1087.
[Andre 2003] Andre, G.; Kanchanawong, P.; Palma, R.; Cho, H.; Deng, X.; Irwin, D.; Himmel, M.E.; Wilson, D.B.; Brady, J.W. Computational and experimental studies of the catalytic mechanism of Thermobifida fusca cellulase Cel6A (E2) (2003), Protein Eng., 16, 125-134.
[Li 2005] Li, Y.H.; Guo, R.; Yin, Q.Y.; Ding, M.; Zhang, S.L.; Xu, G.J.; Zhao, F.K. Purification and characterization of two endo-beta-1,4-glucanases from mollusca, Ampullaria crossean (2005), Acta Biochim. Biophys. Sin., 37, 702-708.
[Najmudin 2005] Najmudin, S.; Guerreiro, C.I.; Ferreira, L.M.; Romao, M.J.; Fontes, C.M.; Prates, J.A. Overexpression, purification and crystallization of the two C-terminal domains of the bifunctional cellulase ctCel9D-Cel44A from Clostridium thermocellum (2005), Acta Crystallogr. Sect. F, 61, 1043-1045.
[Sul 2004] Sul, O.J.; Kim, J.H.; Park, S.J.; Son, Y.J.; Park, B.R.; Chung, D.K.; Jeong, C.S.; Han, I.S. Characterization and molecular cloning of a novel endoglucanase from Trichoderma sp. C-4 (2004), Appl. Microbiol. Biotechnol., 66, 63-70.
[Lima 2005] Lima, A.O.; Quecine, M.C.; Fungaro, M.H.; Andreote, F.D.; Maccheroni, W.; Araujo, W.L.; Silva-Filho, M.C.; Pizzirani-Kleiner, A.A.; Azevedo, J.L. Molecular characterization of a beta-1,4-endoglucanase from an endophytic Bacillus pumilus strain (2005), Appl. Microbiol. Biotechnol., 68, 57-65.
[Garsoux 2004] Garsoux, G.; Lamotte, J.; Gerday, C.; Feller, G. Kinetic and structural optimization to catalysis at low temperatures in a psychrophilic cellulase from the Antarctic bacterium Pseudoalteromonas haloplanktis (2004), Biochem. J., 384, 247-253.
[Larsson 2005] Larsson, A.M.; Bergfors, T.; Dultz, E.; Irwin, D.C.; Roos, A.; Driguez, H.; Wilson, D.B.; Jones, T.A. Crystal structure of Thermobifida fusca endoglucanase Cel6A in complex with substrate and inhibitor: the role of tyrosine Y73 in substrate ring distortion (2005), Biochemistry, 44, 12915-12922.
[Bukhtojarov 2004a] Bukhtojarov, F.E.; Ustinov, B.B.; Salanovich, T.N.; Antonov, A.I.; Gusakov, A.V.; Okunev, O.N.; Sinitsyn, A.P. Cellulase complex of the fungus Chrysosporium lucknowense: isolation and characterization of endoglucanases and cellobiohydrolases (2004), Biochemistry, 69, 542-551.
[Bukhtojarov 2004b] Bukhtojarov, F.E.; Ustinov, B.B.; Salanovich, T.N.; Antonov, A.I.; Gusakov, A.V.; Okunev, O.N.; Sinitsyn, A.P. Cellulase complex of the fungus Chrysosporium lucknowense: isolation and characterization of endoglucanases and cellobiohydrolases (2004), Biokhimiya, 69, 542-551.
[Baba 2005] Baba, Y.; Shimonaka, A.; Koga, J.; Murashima, K.; Kubota, H.; Kono, T. Purification and characterization of a new endo-1,4-beta-D-glucanase from Beltraniella portoricensis (2005), Biosci. Biotechnol. Biochem., 69, 1198-1201.
[Gruno 2004] Gruno, M.; Vaeljamaee, P.; Pettersson, G.; Johansson, G. Inhibition of the Trichoderma reesei cellulases by cellobiose is strongly dependent on the nature of the substrate (2004), Biotechnol. Bioeng., 86, 503-511.
[Kim 2005] Kim, J.Y.; Hur, S.H.; Hong, J.H. Purification and characterization of an alkaline cellulase from a newly isolated alkalophilic Bacillus sp. HSH-810 (2005), Biotechnol. Lett., 27, 313-316.
[Zeng 2006] Zeng, R.; Xiong, P.; Wen, J. Characterization and gene cloning of a cold-active cellulase from a deep-sea psychrotrophic bacterium Pseudoalteromonas sp. DY3 (2006), Extremophiles, 10, 79-82.
[Ito 2004] Ito, F.; Amano, Y.; Nozaki, K.; Saxena, I.M.; Brown, M.R.; Kanda, T. Hydrolysis of water-soluble and water-insoluble cellulosic substrates by endo-beta-1,4-glucanase from Acetobacter xylinum (2004), J. Appl. Glycosci., 51, 297-301.
[Xu 2004] Xu, P.; Distel, D.L. Purification and characterization of an endo-1,4-beta-D-glucanase from the cellulolytic system of the wood-boring marine mollusk Lyrodus pedicellatus (Bivalvia: Teredinidae) (2004), Mar. Biol., 144, 947-953.
[Saad 2004] Saad, R.R.; Fawzi, E.M. Purification and some properties of an extracellular 1,4-beta-endoglucanase from Trichoderma longibrachiatum (2004), New Egypt. J. Microbiol., 8, 1-9.
[Sandgren 2005] Sandgren, M.; Stahlberg, J.; Mitchinson, C. Structural and biochemical studies of GH family 12 cellulases: improved thermal stability, and ligand complexes (2005), Prog. Biophys. Mol. Biol., 89, 246-291.
[Berlin 2006] Berlin, A.; Gilkes, N.; Kilburn, D.; Maximenko, V.; Bura, R.; Markov, A.; Skomarovsky, A.; Gusakov, A.; Sinitsyn, A.; Okunev, O.; Solovieva, I.; Saddler, J.N. Evaluation of cellulase preparations for hydrolysis of hardwood substrates (2006), Appl. Biochem. Biotechnol., 129-132, 528-545.
[Louime 2007] Louime, C.; Abazinge, M.; Johnson, E.; Latinwo, L.; Ikediobi, C.; Clark, A.M. Molecular cloning and biochemical characterization of a family-9 endoglucanase with an unusual structure from the gliding bacteria Cytophaga hutchinsonii (2007), Appl. Biochem. Biotechnol., 141, 127-138.
[Xu 2007] Xu, J.; Chen, H. A novel stepwise recovery strategy of cellulase adsorbed to the residual substrate after hydrolysis of steam exploded wheat straw (2007), Appl. Biochem. Biotechnol., 143, 93-100.
[Liu 2006a] Liu, J.; Xia, W. Purification and characterization of a bifunctional enzyme with chitosanase and cellulase activity from commercial cellulase (2006), Biochem. Eng. J., 30, 82-87.
[Sun 2007] Sun, Y.; Cheng, J.J.; Himmel, M.E.; Skory, C.D.; Adney, W.S.; Thomas, S.R.; Tisserat, B.; Nishimura, Y.; Yamamoto, Y.T. Expression and characterization of Acidothermus cellulolyticus E1 endoglucanase in transgenic duckweed Lemna minor 8627 (2007), Biores. Technol., 98, 2866-2872.
[Lee 2008] Lee, Y.J.; Kim, B.K.; Lee, B.H.; Jo, K.I.; Lee, N.K.; Chung, C.H.; Lee, Y.C.; Lee, J.W. Purification and characterization of cellulase produced by Bacillus amyoliquefaciens DL-3 utilizing rice hull (2008), Biores. Technol., 99, 378-386.
[Tokuda 2007] Tokuda, G.; Watanabe, H.; Lo, N. Does correlation of cellulase gene expression and cellulolytic activity in the gut of termite suggest synergistic collaboration of cellulases? (2007), Gene, 401, 131-134.